Chloride channel CLIC-like protein 1 (gene CLCC1, UniProt Q1LZF8, BMDBP01866)

Organism: Bos taurus
Type: enzyme
Specific function: Seems to act as a chloride ion channel.

Associated metabolites
Chlorine